EC 3.4.22.51: cruzipain (BRENDA) (part 1 of 5)
Reaction: broad endopeptidase specificity similar to that of cathepsin L
Class: Hydrolases > Acting on peptide bonds (peptidases) > Cysteine endopeptidases
Synonyms: brucipain, cathepsin L-like cysteine protease, cathepsin L-like protease, CatL-like protease, congopain, CP, cruzain, cruzipain, cruzipain 2, CTE-truncated recombinant protease, cz, CZP, evansain, family C1 cysteine peptidase, GP57/51, kinin-releasing cysteine proteases, lysosomal-like cysteine protease, major cysteine proteinase, major cysteine-protease, NACrI, proteinase, Trypanosoma congolese cysteine, proteinase, Trypanosoma cruzi cysteine, proteinase, Trypanosoma cysteine, rhodesain, TCI, TCII, trypanopain, Trypanosoma congolese cysteine protease, Trypanosoma cruzi cysteine protease, Trypanosoma cysteine protease

Protein:
- Trypanosoma cruzi, Trypanosoma brucei rhodesiense, Trypanosoma cruzi Tulahuen 2, Trypanosoma cruzi Dm28c, Trypanosoma cruzi Y, Trypanosoma brucei, Trypanosoma cruzi RA, Trypanosoma congolense [Aoki 2004, Polticelli 2005, Chiyanzu 2003, Fujii 2005, Duschak 2003, Barboza 2005, Barboza 2003, Berasain 2003, Stempin 2008, Reis 2007, dos Reis 2006, Scharfstein 2008, Chen 2008, Zanatta 2008, Romeiro 2009, Elias 2008, dos Reis 2008, SantAnna 2008, Acosta 2008, Fricker 2008, Pereira 2009, Abdulla 2008, Cazorla 2008, Huson 2009, Pizzo 2011]
- further papers [Borchhardt 2010, Trossini 2010a, Trossini 2010b, Acosta 2011, Doyle 2011, Merlino 2012, Uehara 2012]
- Tulahuen 2 strain; Trypanosoma cruzi, Trypanosoma cruzi Tulahuen 2 [Porcal 2008]
- recombinantly expressed in Escherichia coli as a C-terminally truncated protein; Trypanosoma cruzi [Judice 2004]
- C0J3Y8, C0J3Z1 (C0J3Y8: strain Y486; C0J3Z1: strain Y486); Trypanosoma vivax [Cortez 2009]
- C3747_50g3;C3747_50g6;C3747_50g7 (Q598P5); Trypanosoma cruzi [Alvarez 2002, Alves 2001, Cazzulo 1996, Cazzulo 1990, Cazzulo 1997, Del Nery 1997, Eakin 1993, Gillmor 1997, Judice 2001, Lima 2002, McGrath 1995, Ramos 2002, Salvati 2001, Sterin-Borda 2003, Stoka 2000, Cazzulo 1992]
- C3747_50g3;C3747_50g6;C3747_50g7 (Q598P5) (all developmental forms); Trypanosoma cruzi [Schnapp 2002]
- CatL-like (D0QZL7), CatL-like (D0QZL8), CatL-like (D0QZM0), CatL-like (D0QZM2), CatL-like (D0QZM5), CatL-like (D0QZM6), CatL-like (D0QZM9); Trypanosoma rangeli [Ortiz 2009]
- P25779; Trypanosoma cruzi, Trypanosoma cruzi INC-5 [Brak 2008, Arafet 2015, Zhai 2018, Cianni 2018, Fabian 2019, Espindola 2015, Herrera-Mayorga 2019, Ferrao 2015]
- Q26909; Trypanosoma congolense [Lalmanach 2002]

Natural substrates and products:
- antigenic character in natural human infections; Trypanosoma cruzi [Cazzulo 1997]
- cruzipain may act as a survival factor for cardiomyocytes because it rescues them from apoptosis and stimulates arginase-2; Trypanosoma cruzi [Aoki 2004]
- design of selective prodrugs of primaquine: Lys-Arg-primaquine, Phe-Ala-primaquine, and Phe-Arg-primaquine, cleaved by the enzyme in vivo and selectively inhibiting it, overview; Trypanosoma cruzi [Trossini 2010b]
- enzyme may be involved in facilitating parasite entry into the brain; Trypanosoma brucei, Trypanosoma brucei 90-13 [Abdulla 2008]
- enzyme plays a role in the production of antibodies against cardiac M2 muscarinic acetylcholine receptor; Trypanosoma cruzi [Sterin-Borda 2003]
- stimulates potent humoral and cellular immune response during infection in both humans and mice; Trypanosoma cruzi [Schnapp 2002]
- casein + H2O -> ?; Trypanosoma cruzi [Cazzulo 1997]
- Gelatin + H2O -> ?; Trypanosoma rangeli [Ortiz 2009]
- Hemoglobin + H2O -> ?; Trypanosoma cruzi [Cazzulo 1997, Merlino 2012]
- human NF-kappaB P65 + H2O -> ?; Trypanosoma cruzi [Doyle 2011]
- Immunoglobulin G1 + H2O -> ?; Trypanosoma cruzi [Cazzulo 1997]
- Immunoglobulin G3 + H2O -> ?; Trypanosoma cruzi [Cazzulo 1997]
- Lys-Arg-primaquine + H2O -> Lys-Arg + primaquine; Trypanosoma cruzi [Trossini 2010b]
- Phe-Ala-primaquine + H2O -> Phe-Ala + primaquine; Trypanosoma cruzi [Trossini 2010b]
- Phe-Arg-primaquine + H2O -> Phe-Arg + primaquine; Trypanosoma cruzi [Trossini 2010b]

Substrates and products:
- design of selective prodrugs of primaquine: Lys-Arg-primaquine, Phe-Ala-primaquine, and Phe-Arg-primaquine, cleaved by the enzyme in vivo and selectively inhibiting it, overview. The molecular mechanism acts via nucleophilic attack of the catalytic Cys25 residue on the respective prodrug amide carbonyl carbon, releasing primaquine, docking study showing specific interactions between the prodrug and the S1 and S2 pockets of cruzipain with the dipeptides acting as distance holders; Trypanosoma cruzi [Trossini 2010b]
- involvement of O-linked GlcNAc moiety present in the major cysteine protease both in cruzipain recognition and in the cross-reactivity between cruzipain and myosin molecules; Trypanosoma cruzi [Acosta 2011]
- no substrate: benzyloxycarbonyl-Arg-Arg-aminomethyl coumarin; Trypanosoma congolense [Lalmanach 2002]
- substrate specificity of cruzipain 2 isoform is analysed using internally quenched flurogenic substrates. It is found that cruzipain 2 compared to cruzipain differs substantially regarding the specificity in the S2, S1' and S2' pockets, suggesting that cruzipain 2 acts on distinct natural substrates; Trypanosoma cruzi [dos Reis 2006]
- substrates are chromogenic peptides with a carboxyl Arg or Lys, enzyme requires at least one more amino acid, preferably Arg, Phe, Val or Leu between the terminal Arg or Lys and the amino-blocking group; Trypanosoma cruzi [Cazzulo 1990, Cazzulo 1997]
- synthetic chromogenic sustrates; Trypanosoma cruzi [Alvarez 2002]
- (7-[[(2S)-2-(4-[(1S)-1,2-dimethyl-1-[(morpholin-4-ylcarbonyl)amino]propyl]-1H-1,2,3-triazol-1-yl)hexanoyl]amino]-4-methyl-2-oxo-3,4-dihydro-2H-chromen-3-yl)acetic acid + H2O => (2S)-2-(4-[(1S)-1,2-dimethyl-1-[(morpholin-4-ylcarbonyl)amino]propyl]-1H-1,2,3-triazol-1-yl)hexanoic acid + 7-amino-4-methylcoumarin-3-acetic acid; Trypanosoma cruzi [Brak 2008]
- (7-[[(2S)-2-(4-[(1S)-1,2-dimethyl-1-[(naphthalen-2-ylcarbonyl)amino]propyl]-1H-1,2,3-triazol-1-yl)hexanoyl]amino]-4-methyl-2-oxo-3,4-dihydro-2H-chromen-3-yl)acetic acid + H2O => (2S)-2-(4-[(1S)-1,2-dimethyl-1-[(naphthalen-2-ylcarbonyl)amino]propyl]-1H-1,2,3-triazol-1-yl)hexanoic acid + 7-amino-4-methylcoumarin-3-acetic acid; Trypanosoma cruzi [Brak 2008]
- (7-[[(2S)-2-(4-[(1S)-1,2-dimethyl-1-[(phenylcarbonyl)amino]propyl]-1H-1,2,3-triazol-1-yl)hexanoyl]amino]-4-methyl-2-oxo-3,4-dihydro-2H-chromen-3-yl)acetic acid + H2O => (2S)-2-(4-[(1S)-1,2-dimethyl-1-[(phenylcarbonyl)amino]propyl]-1H-1,2,3-triazol-1-yl)hexanoic acid + 7-amino-4-methylcoumarin-3-acetic acid; Trypanosoma cruzi [Brak 2008]
- (7-[[(2S)-2-(4-[(1S)-1,2-dimethyl-1-[(quinolin-6-ylcarbonyl)amino]propyl]-1H-1,2,3-triazol-1-yl)hexanoyl]amino]-4-methyl-2-oxo-3,4-dihydro-2H-chromen-3-yl)acetic acid + H2O => (2S)-2-(4-[(1S)-1,2-dimethyl-1-[(quinolin-6-ylcarbonyl)amino]propyl]-1H-1,2,3-triazol-1-yl)hexanoic acid + 7-amino-4-methylcoumarin-3-acetic acid; Trypanosoma cruzi [Brak 2008]
- (7-[[(2S)-2-(4-[(1S)-1,2-dimethyl-1-[(quinolin-6-ylmethyl)amino]propyl]-1H-1,2,3-triazol-1-yl)hexanoyl]amino]-4-methyl-2-oxo-3,4-dihydro-2H-chromen-3-yl)acetic acid + H2O => (2S)-2-(4-[(1S)-1,2-dimethyl-1-[(quinolin-6-ylmethyl)amino]propyl]-1H-1,2,3-triazol-1-yl)hexanoic acid + 7-amino-4-methylcoumarin-3-acetic acid; Trypanosoma cruzi [Brak 2008]
- (7-[[(2S)-2-(4-[(1S)-1-[(1,3-benzothiazol-6-ylcarbonyl)amino]-1,2-dimethylpropyl]-1H-1,2,3-triazol-1-yl)hexanoyl]amino]-4-methyl-2-oxo-3,4-dihydro-2H-chromen-3-yl)acetic acid + H2O => (2S)-2-(4-[(1S)-1-[(1,3-benzothiazol-6-ylcarbonyl)amino]-1,2-dimethylpropyl]-1H-1,2,3-triazol-1-yl)hexanoic acid + 7-amino-4-methylcoumarin-3-acetic acid; Trypanosoma cruzi [Brak 2008]
- (7-[[(2S)-2-(4-[(1S)-1-[(1,3-benzothiazol-6-ylmethyl)amino]-1,2-dimethylpropyl]-1H-1,2,3-triazol-1-yl)hexanoyl]amino]-4-methyl-2-oxo-3,4-dihydro-2H-chromen-3-yl)acetic acid + H2O => (2S)-2-(4-[(1S)-1-[(1,3-benzothiazol-6-ylmethyl)amino]-1,2-dimethylpropyl]-1H-1,2,3-triazol-1-yl)hexanoic acid + 7-amino-4-methylcoumarin-3-acetic acid; Trypanosoma cruzi [Brak 2008]
- (7-[[(2S)-2-(4-[(1S)-1-[(1-benzofuran-6-ylcarbonyl)amino]-1,2-dimethylpropyl]-1H-1,2,3-triazol-1-yl)hexanoyl]amino]-4-methyl-2-oxo-3,4-dihydro-2H-chromen-3-yl)acetic acid + H2O => (2S)-2-(4-[(1S)-1-[(1-benzofuran-6-ylcarbonyl)amino]-1,2-dimethylpropyl]-1H-1,2,3-triazol-1-yl)hexanoic acid + 7-amino-4-methylcoumarin-3-acetic acid; Trypanosoma cruzi [Brak 2008]
- (7-[[(2S)-2-(4-[(1S)-1-[(1-benzothiophen-6-ylcarbonyl)amino]-1,2-dimethylpropyl]-1H-1,2,3-triazol-1-yl)hexanoyl]amino]-4-methyl-2-oxo-3,4-dihydro-2H-chromen-3-yl)acetic acid + H2O => (2S)-2-(4-[(1S)-1-[(1-benzothiophen-6-ylcarbonyl)amino]-1,2-dimethylpropyl]-1H-1,2,3-triazol-1-yl)hexanoic acid + 7-amino-4-methylcoumarin-3-acetic acid; Trypanosoma cruzi [Brak 2008]
- (7-[[(2S)-2-(4-[(1S)-1-[(1H-benzotriazol-5-ylcarbonyl)amino]-1,2-dimethylpropyl]-1H-1,2,3-triazol-1-yl)hexanoyl]amino]-4-methyl-2-oxo-3,4-dihydro-2H-chromen-3-yl)acetic acid + H2O => (2S)-2-(4-[(1S)-1-[(1H-benzotriazol-5-ylcarbonyl)amino]-1,2-dimethylpropyl]-1H-1,2,3-triazol-1-yl)hexanoic acid + 7-amino-4-methylcoumarin-3-acetic acid; Trypanosoma cruzi [Brak 2008]
- (7-[[(2S)-2-(4-[(1S)-1-[(1H-indol-5-ylcarbonyl)amino]-1,2-dimethylpropyl]-1H-1,2,3-triazol-1-yl)hexanoyl]amino]-4-methyl-2-oxo-3,4-dihydro-2H-chromen-3-yl)acetic acid + H2O => (2S)-2-(4-[(1S)-1-[(1H-indol-5-ylcarbonyl)amino]-1,2-dimethylpropyl]-1H-1,2,3-triazol-1-yl)hexanoic acid + 7-amino-4-methylcoumarin-3-acetic acid; Trypanosoma cruzi [Brak 2008]
- (7-[[(2S)-2-(4-[(1S)-1-[(1H-indol-6-ylcarbonyl)amino]-1,2-dimethylpropyl]-1H-1,2,3-triazol-1-yl)hexanoyl]amino]-4-methyl-2-oxo-3,4-dihydro-2H-chromen-3-yl)acetic acid + H2O => (2S)-2-(4-[(1S)-1-[(1H-indol-6-ylcarbonyl)amino]-1,2-dimethylpropyl]-1H-1,2,3-triazol-1-yl)hexanoic acid + 7-amino-4-methylcoumarin-3-acetic acid; Trypanosoma cruzi [Brak 2008]
- (7-[[(2S)-2-(4-[(1S)-1-[(4-methoxybenzyl)amino]-1,2-dimethylpropyl]-1H-1,2,3-triazol-1-yl)hexanoyl]amino]-4-methyl-2-oxo-3,4-dihydro-2H-chromen-3-yl)acetic acid + H2O => (2S)-2-(4-[(1S)-1-[(4-methoxybenzyl)amino]-1,2-dimethylpropyl]-1H-1,2,3-triazol-1-yl)hexanoic acid + 7-amino-4-methylcoumarin-3-acetic acid; Trypanosoma cruzi [Brak 2008]
- (7-[[(2S)-2-[4-[(1S)-1,2-dimethyl-1-[[(1-methyl-1H-indol-6-yl)carbonyl]amino]propyl]-1H-1,2,3-triazol-1-yl]hexanoyl]amino]-4-methyl-2-oxo-3,4-dihydro-2H-chromen-3-yl)acetic acid + H2O => (2S)-2-[4-[(1S)-1,2-dimethyl-1-[[(1-methyl-1H-indol-6-yl)carbonyl]amino]propyl]-1H-1,2,3-triazol-1-yl]hexanoic acid + 7-amino-4-methylcoumarin-3-acetic acid; Trypanosoma cruzi [Brak 2008]
- (7-[[(2S)-2-[4-[(1S)-1,2-dimethyl-1-[[(2-methylphenyl)carbonyl]amino]propyl]-1H-1,2,3-triazol-1-yl]hexanoyl]amino]-4-methyl-2-oxo-3,4-dihydro-2H-chromen-3-yl)acetic acid + H2O => (2S)-2-[4-[(1S)-1,2-dimethyl-1-[[(2-methylphenyl)carbonyl]amino]propyl]-1H-1,2,3-triazol-1-yl]hexanoic acid + 7-amino-4-methylcoumarin-3-acetic acid; Trypanosoma cruzi [Brak 2008]
- (7-[[(2S)-2-[4-[(1S)-1,2-dimethyl-1-[[(3-methylphenyl)carbonyl]amino]propyl]-1H-1,2,3-triazol-1-yl]hexanoyl]amino]-4-methyl-2-oxo-3,4-dihydro-2H-chromen-3-yl)acetic acid + H2O => (2S)-2-[4-[(1S)-1,2-dimethyl-1-[[(3-methylphenyl)carbonyl]amino]propyl]-1H-1,2,3-triazol-1-yl]hexanoic acid + 7-amino-4-methylcoumarin-3-acetic acid; Trypanosoma cruzi [Brak 2008]
- (7-[[(2S)-2-[4-[(1S)-1,2-dimethyl-1-[[(4-methylphenyl)carbonyl]amino]propyl]-1H-1,2,3-triazol-1-yl]hexanoyl]amino]-4-methyl-2-oxo-3,4-dihydro-2H-chromen-3-yl)acetic acid + H2O => (2S)-2-[4-[(1S)-1,2-dimethyl-1-[[(4-methylphenyl)carbonyl]amino]propyl]-1H-1,2,3-triazol-1-yl]hexanoic acid + 7-amino-4-methylcoumarin-3-acetic acid; Trypanosoma cruzi [Brak 2008]
- (7-[[(2S)-2-[4-[(1S)-1-(benzylamino)-1,2-dimethylpropyl]-1H-1,2,3-triazol-1-yl]hexanoyl]amino]-4-methyl-2-oxo-3,4-dihydro-2H-chromen-3-yl)acetic acid + H2O => (2S)-2-[4-[(1S)-1-(benzylamino)-1,2-dimethylpropyl]-1H-1,2,3-triazol-1-yl]hexanoic acid + 7-amino-4-methylcoumarin-3-acetic acid; Trypanosoma cruzi [Brak 2008]
- (7-[[(2S)-2-[4-[(1S)-1-[[(2-methoxyphenyl)carbonyl]amino]-1,2-dimethylpropyl]-1H-1,2,3-triazol-1-yl]hexanoyl]amino]-4-methyl-2-oxo-3,4-dihydro-2H-chromen-3-yl)acetic acid + H2O => (2S)-2-[4-[(1S)-1-[[(2-methoxyphenyl)carbonyl]amino]-1,2-dimethylpropyl]-1H-1,2,3-triazol-1-yl]hexanoic acid + 7-amino-4-methylcoumarin-3-acetic acid; Trypanosoma cruzi [Brak 2008]
- (7-[[(2S)-2-[4-[(1S)-1-[[(3-methoxyphenyl)carbonyl]amino]-1,2-dimethylpropyl]-1H-1,2,3-triazol-1-yl]hexanoyl]amino]-4-methyl-2-oxo-3,4-dihydro-2H-chromen-3-yl)acetic acid + H2O => (2S)-2-[4-[(1S)-1-[[(3-methoxyphenyl)carbonyl]amino]-1,2-dimethylpropyl]-1H-1,2,3-triazol-1-yl]hexanoic acid + 7-amino-4-methylcoumarin-3-acetic acid; Trypanosoma cruzi [Brak 2008]
- (7-[[(2S)-2-[4-[(1S)-1-[[(4-methoxyphenyl)carbonyl]amino]-1,2-dimethylpropyl]-1H-1,2,3-triazol-1-yl]hexanoyl]amino]-4-methyl-2-oxo-3,4-dihydro-2H-chromen-3-yl)acetic acid + H2O => (2S)-2-[4-[(1S)-1-[[(4-methoxyphenyl)carbonyl]amino]-1,2-dimethylpropyl]-1H-1,2,3-triazol-1-yl]hexanoic acid + 7-amino-4-methylcoumarin-3-acetic acid; Trypanosoma cruzi [Brak 2008]
- 2-aminobenzoic acid-ALRFSKQ-N-(2,4-dinitrophenyl)ethylenediamine + H2O -> ?; Trypanosoma cruzi [Judice 2001]
- 2-aminobenzoic acid-KLGFSKQ-N-(2,4-dinitrophenyl)ethylenediamine + H2O -> ?; Trypanosoma cruzi [Judice 2001]
- 2-aminobenzoic acid-KLRFSKQ-N-(2,4-dinitrophenyl)ethylenediamine + H2O -> ? (and analogues); Trypanosoma cruzi [Judice 2001]
- 2-aminobenzoic acid-peptidyl-N-(2,4-dinitrophenyl)ethylenediamine + H2O -> ? (and derivatives, enzyme shows preference for benzyl-Cys or Arg at the P1 position and a hydrophobic non-aromatic residue at position P2); Trypanosoma cruzi [Del Nery 1997]
- 2-aminobenzoyl-ARF-(2,4-dinitrophenyl)-epsilon-NH2-lysine-OH + H2O -> ?; Trypanosoma cruzi [Judice 2004]
- 2-aminobenzoyl-FRA-(2,4-dinitrophenyl)-epsilon-NH2-lysine-NH2 + H2O -> ?; Trypanosoma cruzi [Judice 2004]
- 2-aminobenzoyl-FRA-(2,4-dinitrophenyl)-epsilon-NH2-lysine-OH + H2O -> ?; Trypanosoma cruzi [Judice 2004]
- 2-aminobenzoyl-FRF-(2,4-dinitrophenyl)-epsilon-NH2-lysine-OH + H2O -> ?; Trypanosoma cruzi [Judice 2004]
- 2-aminobenzoyl-LGMISLMKRPQ-N-(2,4-dinitrophenyl)ethylenediamine + H2O -> ?; Trypanosoma cruzi [Judice 2001]
- 2-aminobenzoyl-LGMISLMKRPQ-N-(2,4-dinitrophenyl)ethylenediamine + H2O -> ? (Abz-LGMISLMKRPQ-EDDnp); Trypanosoma cruzi [Lima 2002]
- 2-aminobenzoyl-Phe-Arg-(2,4-dinitrophenyl)-epsilon-NH2-lysine-Pro-OH + H2O -> ?; Trypanosoma cruzi [Judice 2004]
- 2-aminobenzoyl-Phe-Arg-(2,4-dinitrophenyl)-epsilon-NH2-lysine-Trp-OH + H2O -> ?; Trypanosoma cruzi [Judice 2004]
- 2-aminobenzoyl-RRF-(2,4-dinitrophenyl)-epsilon-NH2-lysine-OH + H2O -> ?; Trypanosoma cruzi [Judice 2004]
- Ac-Phe-Arg-7-amido-4-methylcoumarin + H2O -> Ac-Phe-Arg + 7-amino-4-methylcoumarin (10 microM, 4 nanoM cruzain, 45 min, room temperature, pH 5.5); Trypanosoma cruzi [Fricker 2008]
- azocasein + H2O -> ?; Trypanosoma cruzi [Cazzulo 1990, Cazzulo 1997, Salvati 2001]
- benzoyl-FR-4-methylcoumarin 7-amide + H2O -> ?; Trypanosoma cruzi [Eakin 1993, Judice 2001]
- benzoyl-FR-4-methylcoumarin 7-amide + H2O -> ? (fluorigenic substrates based on this peptide, substitution of Phe results in less susceptible substrates); Trypanosoma cruzi [Alves 2001]
- benzoyl-His-Arg-7-amido-4-methylcoumarin + H2O -> benzoyl-His-Arg + 7-amino-4-methylcoumarin; Trypanosoma cruzi [Alves 2001]
- benzoyl-HR-4-methylcoumarin 7-amide + H2O -> ? (less susceptible substrate); Trypanosoma cruzi [Alves 2001]
- benzoyl-PFR-4-nitroanilide + H2O -> ?; Trypanosoma cruzi [Cazzulo 1996, Cazzulo 1990, Cazzulo 1997, Ramos 2002]
- benzoyl-Phe-Arg-4-methylcoumarin-7-amide + H2O -> ? (fluorogenic substrates based on the peptide benzoyl-Phe-Arg-4-methylcoumarin-7-amide); Trypanosoma cruzi [Alves 2001]
- benzoyl-Phe-Arg-7-amido-4-methylcoumarin + H2O -> benzoyl-Phe-Arg + 7-amino-4-methylcoumarin; Trypanosoma cruzi [Alves 2001, Gillmor 1997, Judice 2001]
- benzoyl-Phe-Val-Arg-p-nitroanilide + H2O -> ? (as active as with benzyloxycarbonyl-Arg-Arg-methoxy-beta-naphthylamide); Trypanosoma cruzi [Duschak 2003]
- benzoyl-Pro-Phe-Arg-p-nitroanilide + H2O -> ? (41% of the activity with benzyloxycarbonyl-Arg-Arg-methoxy-beta-naphthylamide); Trypanosoma cruzi [Duschak 2003]
- benzoyl-RR-4-methylcoumarin 7-amide + H2O -> ? (less susceptible substrate); Trypanosoma cruzi [Alves 2001]
- benzoyl-Tyr-Arg-7-amido-4-methylcoumarin + H2O -> benzoyl-Tyr-Arg + 7-amino-4-methylcoumarin; Trypanosoma cruzi [Gillmor 1997]
- benzoyl-Val-Gly-Arg-p-nitroanilide + H2O -> ? (52% of the activity with benzyloxycarbonyl-Arg-Arg-methoxy-beta-naphthylamide); Trypanosoma cruzi [Duschak 2003]
- benzoyl-YR-4-methylcoumarin 7-amide + H2O -> ?; Trypanosoma cruzi [Eakin 1993]
- benzyloxycarbonyl-Ala-Arg-Arg-methoxy-beta-naphthylamide + H2O -> ? (36% of the activity with benzyloxycarbonyl-Arg-Arg-methoxy-beta-naphthylamide); Trypanosoma cruzi [Duschak 2003]
- benzyloxycarbonyl-Arg-Ala-7-amido-4-methylcoumarin + H2O -> benzyloxycarbonyl-Arg-Ala + 7-amino-4-methylcoumarin; Trypanosoma cruzi [Zhai 2018]
- benzyloxycarbonyl-Arg-Arg-7-amido-4-methylcoumarin + H2O -> benzyloxycarbonyl-Arg-Arg + 7-amino-4-methylcoumarin; Trypanosoma cruzi [Zhai 2018]
- benzyloxycarbonyl-Arg-Arg-methoxy-beta-naphthylamide + H2O -> ?; Trypanosoma cruzi [Duschak 2003]
- benzyloxycarbonyl-Gly-Pro-Arg-p-nitroanilide + H2O -> ? (66% of the activity with benzyloxycarbonyl-Arg-Arg-methoxy-beta-naphthylamide); Trypanosoma cruzi [Duschak 2003]
- benzyloxycarbonyl-L-Phe-L-Arg-7-amido-4-methylcoumarin + H2O -> benzyloxycarbonyl-L-Phe-L-Arg + 7-amino-4-methylcoumarin (relatively low rates of substrate hydrolysis); Trypanosoma rangeli [Ortiz 2009]
- benzyloxycarbonyl-Phe-Arg-4-methylcoumarin 7-amide + H2O -> ?; Trypanosoma cruzi, Trypanosoma congolense [Alves 2001, Eakin 1993, Lalmanach 2002, Lima 2002, Salvati 2001, Stoka 2000]
- benzyloxycarbonyl-Phe-Arg-7-amido-4-methylcoumarin + H2O -> benzyloxycarbonyl-Phe-Arg + 7-amino-4-methylcoumarin; Trypanosoma congolense, Trypanosoma cruzi, Trypanosoma cruzi INC-5 [Huson 2009, Zhai 2018, Espindola 2015, Herrera-Mayorga 2019]
- benzyloxycarbonyl-Phe-Arg-methoxy-beta-naphthylamide + H2O -> ? (30% of the activity with benzyloxycarbonyl-Arg-Arg-methoxy-beta-naphthylamide); Trypanosoma cruzi [Duschak 2003]
- Bovine serum albumin + H2O -> ?; Trypanosoma cruzi [Cazzulo 1997]
- Bz-Phe-Arg-4-methylcoumaryl-7-amide + H2O -> Bz-Phe-Arg + 7-amino-4-methylcoumarin; Trypanosoma cruzi [Borchhardt 2010, Trossini 2010a]
- Bz-Pro-Phe-Arg-4-nitroanilide + H2O -> Bz-Pro-Phe-Arg + 4-nitroaniline; Trypanosoma cruzi [Pizzo 2011]
- epsilon-NH2(capryl)-L-(SBzl)C-7-amido-4-methylcoumarin + H2O -> ?; Trypanosoma cruzi [dos Reis 2006]
- human IgG + H2O -> ? (specific cleavage sites on human IgG subclasses by cruzipain); Trypanosoma cruzi [Berasain 2003]
- Immunoglobulin G1 + H2O -> ? (cleaves specifically at the hinge region); Trypanosoma cruzi [Cazzulo 1997]
- Immunoglobulin G3 + H2O -> ? (cleaves specifically at the hinge region); Trypanosoma cruzi [Cazzulo 1997]
- insulin A + H2O -> ?; Trypanosoma cruzi [Cazzulo 1997]
- insulin B + H2O -> ?; Trypanosoma cruzi [Cazzulo 1997]
- KEEASSAVVGGPG + H2O -> ?; Trypanosoma cruzi [Cazzulo 1996, Cazzulo 1997]
- KEEASSAVVRGPG + H2O -> ?; Trypanosoma cruzi [Cazzulo 1996, Cazzulo 1997]
- N-alpha-benzyloxy-carbonyl-L-phenylalanyl-L-alanine-(7-amido-4-methylcoumarin) + H2O -> N-alpha-benzyloxy-carbonyl-L-phenylalanyl-L-alanine + 7-amino-4-methylcoumarin; Trypanosoma cruzi [Polticelli 2005]
- N-alpha-benzyloxycarbonyl-L-arginyl-L-alanine-(7-amido-4-methylcoumarin) + H2O -> N-alpha-benzyloxycarbonyl-L-arginyl-L-alanine + 7-amino-4-methylcoumarin; Trypanosoma cruzi [Polticelli 2005]
- N-alpha-benzyloxycarbonyl-L-tyrosyl-L-alanine-(7-amido-4-methylcoumarin) + H2O -> N-alpha-benzyloxycarbonyl-L-tyrosyl-L-alanine + 7-amino-4-methylcoumarin; Trypanosoma cruzi [Polticelli 2005]
- N-carbobenzoxy-Arg-Arg-2-(4-methoxy)-naphthylamide + H2O -> N-carbobenzoxy-Arg-Arg + 2-amino-4-methoxynaphthalene; Trypanosoma cruzi [Cazzulo 1990]
- N-carbobenzoxy-Val-Val-Arg-4-nitroanilide + H2O -> ?; Trypanosoma cruzi [Cazzulo 1997]
- N-carbobenzoxy-Val-Val-Arg-4-nitroanilide + H2O -> ? (excellent substrate); Trypanosoma cruzi [Cazzulo 1996]

References:
[Alvarez 2002] Alvarez, V.; Parussini, F.; Aslund, L.; Cazzulo, J.J. Expression in insect cells of active mature cruzipain from Trypanosoma cruzi, containing its C-terminal domain (2002), Protein Expr. Purif., 26, 467-475.
[Alves 2001] Alves, L.C.; Melo, R.L.; Cezari, M.H.S.; Sanderson, S.J.; Mottram, J.C.; Coombs, G.H.; Juliano, L.; Juliano, M.A. Analysis of the S2 subsite specificities of the recombinant cysteine proteinases CPB of Leishmania mexicana, and cruzain of Trypanosoma cruzi, using fluorescent substrates containing non-natural basic amino acids (2001), Mol. Biochem. Parasitol., 117, 137-143.
[Cazzulo 1996] Cazzulo, J.J.; Bravo, M.; Raimond, A.; Engstroem, U.; Lindeberg, G.; Hellman, U. Hydrolysis of synthetic peptides by cruzipain, the major cysteine proteinase from Trypanosoma cruzi, provides evidence for self-processing and the possibility of more specific substrates for the enzyme (1996), Cell. Mol. Biol., 42, 691-696.
[Cazzulo 1990] Cazzulo, J.J.; Cazzulo Franke, M.C.; Martinez, J.; Franke de Cazzulo, B.M. Some kinetic properties of a cysteine proteinase (cruzipain) from Trypanosoma cruzi (1990), Biochim. Biophys. Acta, 1037, 186-191.
[Cazzulo 1997] Cazzulo, J.J.; Stoka, V.; Turk, V. Cruzipain, the major cysteine proteinase from the protozoan parasite Trypanosoma cruzi (1997), Biol. Chem., 378, 1-10.
[Del Nery 1997] Del Nery, E.; Juliano, M.A.; Meldal, M.; Svendsen, I.; Scharfstein, J.; Walmsley, A.; Juliano, L. Characterization of the substrate specificity of the major cysteine protease (cruzipain) from Trypanosoma cruzi using a portion-mixing combinatorial library and fluorogenic peptides (1997), Biochem. J., 323, 427-433.
[Eakin 1993] Eakin, A.E.; McGrath, M.E.; McKerrow, J.H.; Fletterick, R.J.; Craik, C.S. Production of crystallizable cruzain, the major cysteine protease from Trypanosoma cruzi (1993), J. Biol. Chem., 268, 6115-6118.
[Gillmor 1997] Gillmor, S.A.; Craik, C.S.; Fletterick, R.J. Structural determinants of specificity in the cysteine protease cruzain (1997), Protein Sci., 6, 1603-1611.
[Judice 2001] Judice, W.A.; Cezari, M.H.; Lima, A.P.; Scharfstein, J.; Chagas, J.R.; Tersariol, I.L.; Juliano, M.A.; Juliano, L. Comparison of the specificity, stability and individual rate constants with respective activation parameters for the peptidase activity of cruzipain and its recombinant form, cruzain, from Trypanosoma cruzi (2001), Eur. J. Biochem., 268, 6578-6586.
[Lalmanach 2002] Lalmanach, G.; Boulange, A.; Serveau, C.; Lecaille, F.; Scharfstein, J.; Gauthier, F.; Authie, E. Congopain from Trypanosoma congolense: drug target and vaccine candidate (2002), Biol. Chem., 383, 739-749.
[Lima 2002] Lima, A.P.C.A.; Almeida, P.C.; Tersariol, I.L.S.; Schmitz, V.; Schmaier, A.H.; Juliano, L.; Hirata, I.Y.; Muller-Esterl, W.; Chagas, J.R.; Scharfstein, J. Heparan sulfate modulates kinin release by Trypanosoma cruzi through the activity of cruzipain (2002), J. Biol. Chem., 277, 5875-5881.
[McGrath 1995] McGrath, M.E.; Eakin, A.E.; Engel, J.C.; McKerrow, J.H.; Craik, C.C.; Fletterick, R.J. The crystal structure of cruzain: a therapeutic target for Chagas' disease (1995), J. Mol. Biol., 247, 251-259.
[Ramos 2002] Ramos, A.M.; Duschak, V.G.; Gerez de Burgos, N.M.; Barboza, M.; Remedi, M.S.; Vides, M.A.; Chiabrando, G.A. Trypanosoma cruzi: cruzipain and membrane-bound cysteine proteinase isoform(s) interacts with human alpha2-macroglobulin and pregnancy zone protein (2002), Exp. Parasitol., 100, 121-130.
[Salvati 2001] Salvati, L.; Mattu, M.; Polticelli, F.; Tiberi, F.; Gradoni, L.; Venturini, G.; Bolognesi, M.; Ascenzi, P. Modulation of the catalytic activity of cruzipain, the major cysteine proteinase from Trypanosoma cruzi, by temperature and pH (2001), Eur. J. Biochem., 268, 3253-3258.
[Schnapp 2002] Schnapp, A.R.; Eickhoff, C.S.; Sizemore, D.; Curtiss, R.3rd.; Hoft, D.F. Cruzipain induces both mucosal and systemic protection against Trypanosoma cruzi in mice (2002), Infect. Immun., 70, 5065-5074.
[Sterin-Borda 2003] Sterin-Borda, L.; Giordanengo, L.; Joensen, L.; Gea, S. Cruzipain induces autoantibodies against cardiac muscarinic acetylcholine receptors. Functional and pathological implications (2003), Eur. J. Immunol., 33, 2459-2468.
[Stoka 2000] Stoka, V.; Turk, B.; McKerrow, J.H.; Bjork, I.; Cazzulo, J.J.; Turk, V. The high stability of cruzipain against pH-induced inactivation is not dependent on its C-terminal domain (2000), FEBS Lett., 469, 29-32.
[Cazzulo 1992] Cazzulo, J.J.; Martinez, J.; Parodi, A.J.; Wernstedt, C.; Hellman, U. On the post-translational modifications at the C-terminal domain of the major cysteine proteinase (cruzipain) from Trypanosoma cruzi (1992), FEMS Microbiol. Lett., 79, 411-416.
[Aoki 2004] Aoki, M.P.; Guinazu, N.L.; Pellegrini, A.V.; Gotoh, T.; Masih, D.T.; Gea, S. Cruzipain, a major Trypanosoma cruzi antigen, promotes arginase-2 expression and survival of neonatal mouse cardiomyocytes (2004), Am. J. Physiol., 286, C206-C212.
[Polticelli 2005] Polticelli, F.; Zaini, G.; Bolli, A.; Antonini, G.; Gradoni, L.; Ascenzi, P. Probing the cruzain S2 recognition subsite: a kinetic and binding energy calculation study (2005), Biochemistry, 44, 2781-2789.
[Chiyanzu 2003] Chiyanzu, I.; Hansell, E.; Gut, J.; Rosenthal, P.J.; McKerrow, J.H.; Chibale, K. Synthesis and evaluation of isatins and thiosemicarbazone derivatives against cruzain, falcipain-2 and rhodesain (2003), Bioorg. Med. Chem. Lett., 13, 3527-3530.
[Fujii 2005] Fujii, N.; Mallari, J.P.; Hansell, E.J.; Mackey, Z.; Doyle, P.; Zhou, Y.M.; Gut, J.; Rosenthal, P.J.; McKerrow, J.H.; Guy, R.K. Discovery of potent thiosemicarbazone inhibitors of rhodesain and cruzain (2005), Bioorg. Med. Chem. Lett., 15, 121-123.
[Judice 2004] Judice, W.A.; Puzer, L.; Cotrin, S.S.; Carmona, A.K.; Coombs, G.H.; Juliano, L.; Juliano, M.A. Carboxydipeptidase activities of recombinant cysteine peptidases. Cruzain of Trypanosoma cruzi and CPB of Leishmania mexicana (2004), Eur. J. Biochem., 271, 1046-1053.
[Duschak 2003] Duschak, V.G.; Barboza, M.; Couto, A.S. Trypanosoma cruzi: partial characterization of minor cruzipain isoforms non-adsorbed to concanavalin A-Sepharose (2003), Exp. Parasitol., 104, 122-130.
[Barboza 2005] Barboza, M.; Duschak, V.G.; Fukuyama, Y.; Nonami, H.; Erra-Balsells, R.; Cazzulo, J.J.; Couto, A.S. Structural analysis of the N-glycans of the major cysteine proteinase of Trypanosoma cruzi. Identification of sulfated high-mannose type oligosaccharides (2005), FEBS J., 272, 3803-3815.
[Barboza 2003] Barboza, M.; Duschak, V.G.; Cazzulo, J.J.; de Lederkremer, R.M.; Couto, A.S. Presence of sialic acid in N-linked oligosaccharide chains and O-linked N-acetylglucosamine in cruzipain, the major cysteine proteinase of Trypanosoma cruzi (2003), Mol. Biochem. Parasitol., 127, 69-72.
[Berasain 2003] Berasain, P.; Carmona, C.; Frangione, B.; Cazzulo, J.J.; Goni, F. Specific cleavage sites on human IgG subclasses by cruzipain, the major cysteine proteinase from Trypanosoma cruzi (2003), Mol. Biochem. Parasitol., 130, 23-29.
[Stempin 2008] Stempin, C.C.; Garrido, V.V.; Dulgerian, L.R.; Cerban, F.M. Cruzipain and SP600125 induce p38 activation, alter NO/arginase balance and favor the survival of Trypanosoma cruzi in macrophages (2008), Acta Trop., 106, 119-127.
[Reis 2007] Reis, F.C.; Costa, T.F.; Sulea, T.; Mezzetti, A.; Scharfstein, J.; Broemme, D.; Menard, R.; Lima, A.P. The propeptide of cruzipain--a potent selective inhibitor of the trypanosomal enzymes cruzipain and brucipain, and of the human enzyme cathepsin F (2007), FEBS J., 274, 1224-1234.
[dos Reis 2006] dos Reis, F.C.; Judice, W.A.; Juliano, M.A.; Juliano, L.; Scharfstein, J.; Lima, A.P. The substrate specificity of cruzipain 2, a cysteine protease isoform from Trypanosoma cruzi (2006), FEMS Microbiol. Lett., 259, 215-220.
[Scharfstein 2008] Scharfstein, J.; Monteiro, A.C.; Schmitz, V.; Svensjoe, E. Angiotensin-converting enzyme limits inflammation elicited by Trypanosoma cruzi cysteine proteases: a peripheral mechanism regulating adaptive immunity via the innate kinin pathway (2008), Biol. Chem., 389, 1015-1024.
[Chen 2008] Chen, Y.T.; Lira, R.; Hansell, E.; McKerrow, J.H.; Roush, W.R. Synthesis of macrocyclic trypanosomal cysteine protease inhibitors (2008), Bioorg. Med. Chem. Lett., 18, 5860-5863.
[Zanatta 2008] Zanatta, N.; Amaral, S.S.; Dos Santos, J.M.; de Mello, D.L.; Fernandes, L.d.a..S.; Bonacorso, H.G.; Martins, M.A.; Andricopulo, A.D.; Borchhardt, D.M. Convergent synthesis and cruzain inhibitory activity of novel 2-(N-benzylidenehydrazino)-4-trifluoromethyl-pyrimidines (2008), Bioorg. Med. Chem., 16, 10236-10243.
[Porcal 2008] Porcal, W.; Hernandez, P.; Boiani, L.; Boiani, M.; Ferreira, A.; Chidichimo, A.; Cazzulo, J.J.; Olea-Azar, C.; Gonzalez, M.; Cerecetto, H. New trypanocidal hybrid compounds from the association of hydrazone moieties and benzofuroxan heterocycle (2008), Bioorg. Med. Chem., 16, 6995-7004.
[Romeiro 2009] Romeiro, N.C.; Aguirre, G.; Hernandez, P.; Gonzalez, M.; Cerecetto, H.; Aldana, I.; Perez-Silanes, S.; Monge, A.; Barreiro, E.J.; Lima, L.M. Synthesis, trypanocidal activity and docking studies of novel quinoxaline-N-acylhydrazones, designed as cruzain inhibitors candidates (2009), Bioorg. Med. Chem., 17, 641-652.
[Elias 2008] Elias, C.G.; Pereira, F.M.; Dias, F.A.; Silva, T.L.; Lopes, A.H.; dAvila-Levy, C.M.; Branquinha, M.H.; Santos, A.L. Cysteine peptidases in the tomato trypanosomatid Phytomonas serpens: influence of growth conditions, similarities with cruzipain and secretion to the extracellular environment (2008), Exp. Parasitol., 120, 343-352.
[dos Reis 2008] dos Reis, F.C.; Smith, B.O.; Santos, C.C.; Costa, T.F.; Scharfstein, J.; Coombs, G.H.; Mottram, J.C.; Lima, A.P. The role of conserved residues of chagasin in the inhibition of cysteine peptidases (2008), FEBS Lett., 582, 485-490.
[SantAnna 2008] SantAnna, C.; Parussini, F.; Lourenco, D.; de Souza, W.; Cazzulo, J.J.; Cunha-e-Silva, N.L. All Trypanosoma cruzi developmental forms present lysosome-related organelles (2008), Histochem. Cell Biol., 130, 1187-1198.
[Acosta 2008] Acosta, D.M.; Arnaiz, M.R.; Esteva, M.I.; Barboza, M.; Stivale, D.; Orlando, U.D.; Torres, S.; Laucella, S.A.; Couto, A.S.; Duschak, V.G. Sulfates are main targets of immune responses to cruzipain and are involved in heart damage in BALB/c immunized mice (2008), Int. Immunol., 20, 461-470.
[Brak 2008] Brak, K.; Doyle, P.S.; McKerrow, J.H.; Ellman, J.A. Identification of a new class of nonpeptidic inhibitors of cruzain (2008), J. Am. Chem. Soc., 130, 6404-6410.
[Fricker 2008] Fricker, S.P.; Mosi, R.M.; Cameron, B.R.; Baird, I.; Zhu, Y.; Anastassov, V.; Cox, J.; Doyle, P.S.; Hansell, E.; Lau, G.; Langille, J.; Olsen, M.; Qin, L.; Skerlj, R.; Wong, R.S.; Santucci, Z.; McKerrow, J.H. Metal compounds for the treatment of parasitic diseases (2008), J. Inorg. Biochem., 102, 1839-1845.
[Pereira 2009] Pereira, F.M.; Elias, C.G.; dAvila-Levy, C.M.; Branquinha, M.H.; Santos, A.L. Cysteine peptidases in Herpetomonas samuelpessoai are modulated by temperature and dimethylsulfoxide-triggered differentiation (2009), Parasitology, 136, 45-54.
[Abdulla 2008] Abdulla, M.H.; OBrien, T.; Mackey, Z.B.; Sajid, M.; Grab, D.J.; McKerrow, J.H. RNA interference of Trypanosoma brucei cathepsin B and L affects disease progression in a mouse model (2008), PLoS Negl. Trop. Dis., 2, e298.
[Cazorla 2008] Cazorla, S.I.; Frank, F.M.; Becker, P.D.; Corral, R.S.; Guzman, C.A.; Malchiodi, E.L. Prime-boost immunization with cruzipain co-administered with MALP-2 triggers a protective immune response able to decrease parasite burden and tissue injury in an experimental Trypanosoma cruzi infection model (2008), Vaccine, 26, 1999-2009.
[Huson 2009] Huson, L.E.; Authie, E.; Boulange, A.F.; Goldring, J.P.; Coetzer, T.H. Modulation of the immunogenicity of the Trypanosoma congolense cysteine protease, congopain, through complexation with alpha2-macroglobulin (2009), Vet. Res., 40, 52.
[Ortiz 2009] Ortiz, P.A.; Maia da Silva, F.; Cortez, A.P.; Lima, L.; Campaner, M.; Pral, E.M.; Alfieri, S.C.; Teixeira, M.M. Genes of cathepsin L-like proteases in Trypanosoma rangeli isolates: markers for diagnosis, genotyping and phylogenetic relationships (2009), Acta Trop., 112, 249-259.
[Cortez 2009] Cortez, A.; Rodrigues, A.; Garcia, H.; Neves, L.; Batista, J.; Bengaly, Z.; Paiva, F.; Teixeira, M. Cathepsin L-like genes of Trypanosoma vivax from Africa and South America - characterization, relationships and diagnostic implications (2009), Mol. Cell. Probes, 23, 44-51.
[Pizzo 2011] Pizzo, C.; Saiz, C.; Talevi, A.; Gavernet, L.; Palestro, P.; Bellera, C.; Blanch, L.B.; Benitez, D.; Cazzulo, J.J.; Chidichimo, A.; Wipf, P.; Mahler, S.G. Synthesis of 2-hydrazolyl-4-thiazolidinones based on multicomponent reactions and biological evaluation against Trypanosoma cruzi (2011), Chem. Biol. Drug Des., 77, 166-172.
[Borchhardt 2010] Borchhardt, D.; Mascarello, A.; Chiaradia, L.; Nunes, R.; Oliva, G.; Yunes, R.; Andricopulo, A. Biochemical evaluation of a series of synthetic chalcone and hydrazide derivatives as novel inhibitors of cruzain from Trypanosoma cruzi (2010), J. Braz. Chem. Soc., 21, 142-150.
[Trossini 2010a] Trossini, G.; Malvezzi, A.; Amaral, A.; Rangel-Yagui, C.; Izidoro, M.; Cezari, M.; Juliano, L.; Chin, C.; Menezes, C.; Ferreira, E. Cruzain inhibition by hydroxymethylnitrofurazone and nitrofurazone: Investigation of a new target in Trypanosoma cruzi (2010), J. Enzyme Inhib. Med. Chem., 25, 62-67.
[Trossini 2010b] Trossini, G.; Chin, C.; de Souza Menezes, C.; Ferreira, E. Molecular modeling suggests cruzain specificity for peptide primaquine prodrugs (2010), Lett. Drug Des. Discov., 7, 528-533.
[Acosta 2011] Acosta, D.M.; Soprano, L.L.; Ferrero, M.; Landoni, M.; Esteva, M.I.; Couto, A.S.; Duschak, V.G. A striking common O-linked N-acetylglucosaminyl moiety between cruzipain and myosin (2011), Parasite Immunol., 33, 363-370.
[Doyle 2011] Doyle, P.S.; Zhou, Y.M.; Hsieh, I.; Greenbaum, D.C.; McKerrow, J.H.; Engel, J.C. The Trypanosoma cruzi protease cruzain mediates immune evasion (2011), PLoS Pathog., 7, e1002139.
[Merlino 2012] Merlino, A.; Benitez, D.; Campillo, N.; Páez, J.; Tinoco, L.; González, M.; Cerecetto, H. Amidines bearing benzofuroxan or benzimidazole 1,3-dioxide core scaffolds as Trypanosoma cruzi-inhibitors: Structural basis for their interactions with cruzipain (2012), MedChemComm, 3, 90-101.
[Uehara 2012] Uehara, L.A.; Moreira, O.C.; Oliveira, A.C.; Azambuja, P.; Lima, A.P.; Britto, C.; dos Santos, A.L.; Branquinha, M.H.; dAvila-Levy, C.M. Cruzipain promotes Trypanosoma cruzi adhesion to Rhodnius prolixus midgut (2012), PLoS Negl. Trop. Dis., 6, e1958.
[Arafet 2015] Arafet, K.; Ferrer, S.; Moliner, V. First quantum mechanics/molecular mechanics studies of the inhibition mechanism of cruzain by peptidyl halomethyl ketones (2015), Biochemistry, 54, 3381-3391 .
[Zhai 2018] Zhai, X.; Meek, T.D. Catalytic mechanism of cruzain from Trypanosoma cruzi as determined from solvent kinetic isotope effects of steady-state and pre-steady-state kinetics (2018), Biochemistry, 57, 3176-3190 .
[Cianni 2018] Cianni, L.; Sartori, G.; Rosini, F.; De Vita, D.; Pires, G.; Lopes, B.R.; Leitao, A.; Burtoloso, A.C.B.; Montanari, C.A. Leveraging the cruzain S3 subsite to increase affinity for reversible covalent inhibitors (2018), Bioorg. Chem., 79, 285-292 .
[Fabian 2019] Fabian, L.; Martini, M.F.; Sarduy, E.S.; Estrin, D.A.; Moglioni, A.G. Evaluation of quinoxaline compounds as ligands of a site adjacent to S2 (AS2) of cruzain (2019), Bioorg. Med. Chem. Lett., 29, 2197-2202 .
[Espindola 2015] Espindola, J.W.; Cardoso, M.V.; Filho, G.B.; Oliveira E Silva, D.A.; Moreira, D.R.; Bastos, T.M.; Simone, C.A.; Soares, M.B.; Villela, F.S.; Ferreira, R.S.; Castro, M.C.; Pereira, V.R.; Murta, S.M.; Sales Junior, P.A.; Romanha, A.J.; Leite, A.C. Synthesis and structure-activity relationship study of a new series of antiparasitic aryloxyl thiosemicarbazones inhibiting Trypanosoma cruzi cruzain (2015), Eur. J. Med. Chem., 101, 818-835 .
[Herrera-Mayorga 2019] Herrera-Mayorga, V.; Lara-Ramirez, E.E.; Chacon-Vargas, K.F.; Aguirre-Alvarado, C.; Rodriguez-Paez, L.; Alcantara-Farfan, V.; Cordero-Martinez, J.; Nogueda-Torres, B.; Reyes-Espinosa, F.; Bocanegra-Garcia, V.; Rivera, G. Structure-based virtual screening and in vitro evaluation of new Trypanosoma cruzi cruzain inhibitors (2019), Int. J. Mol. Sci., 20, E1742 .
[Ferrao 2015] Ferrao, P.M.; dAvila-Levy, C.M.; Araujo-Jorge, T.C.; Degrave, W.M.; Goncalves, A.d.a. .S.; Garzoni, L.R.; Lima, A.P.; Feige, J.J.; Bailly, S.; Mendonca-Lima, L.; Waghabi, M.C. Cruzipain activates latent TGF-beta from host cells during T. cruzi invasion (2015), PLoS ONE, 10, e0124832 .